Relations of Homo sapiens (15Z)-tetracosenoate in Recon X, through Pathway Commons
The pairs below are inferred automatically from reactions and complexes. Any citations are for those, not for the pair itself.

(15Z)-tetracosenoate is produced from (15Z)-tetracosenoyl-CoA [PMID 15292367]; adenosine 5'-monophosphate [PMID 15292367].
(15Z)-tetracosenoate is used to produce (15Z)-tetracosenoyl-CoA [PMID 15292367]; adenosine 5'-monophosphate [PMID 15292367].
(15Z)-tetracosenoate reacts with coenzyme A(4-) [PMID 15292367].